Pathway figure: Targeted Overexpression of BSP in Osteoclasts Promotes Bone Metastasis of Breast Cancer Cells
Paper: Targeted Overexpression of BSP in Osteoclasts Promotes Bone Metastasis of Breast Cancer Cells. Qisheng Tu, et al. J Cell Physiol. ;218(1):135-145. PMC2666312, Figure 6

Caption: Through BSP-mediated signal transduction pathway BSP increases resorption activity and survival of mature osteoclasts which leads to osteolysis. Destruction of bone will further lead to the release of BSP and other factors to worsen the vicious cycle.
